MetaCyc pathway: cholesterol biosynthesis III (via desmosterol)

50 reactions in ModelSEED biochemistry, ordered through shared intermediates.

1. rxn01063 | cholesterol:NADP+ Delta24-oxidoreductase | NADPH + H+ + Desmosterol => NADP + Cholesterol | EC 1.3.1.72; dG'0 -14.7 +/- 0.5 kcal/mol (eQuilibrator)
2. rxn03911 | 4,4-dimethyl-5a-cholesta-8,24-dien-3b-ol:NADP+ D14-oxidoreductase | NADP + 14-Demethyllanosterol <=> NADPH + H+ + 4,4-Dimethyl-5alpha-cholesta-8,14,24-trien-3beta-ol | EC 1.3.1.70
3. rxn04147 | squalene synthase | NADPH + H+ + 2 Farnesyldiphosphate => NADP + 2 PPi + Supraene | EC 2.5.1.21
4. rxn02063 | squalene,NADPH:oxygen oxidoreductase (2,3-epoxidizing) | NADPH + O2 + H+ + Supraene => H2O + NADP + Squalene 2,3-oxide | EC 1.14.13.132, 1.14.99.7
5. rxn02290 | (S)-2,3-Epoxysqualene mutase (cyclizing, lanosterol-forming) | Squalene 2,3-oxide => Lanosterol | EC 5.4.99.7
6. rxn26892 | RXN66-303.c | NADPH + O2 + H+ + Lanosterol => H2O + NADP + 4,4-dimethyl-14alpha-hydroxymethyl-5alpha-cholesta-8,24-dien-3beta-ol | EC 1.14.13.70
7. rxn26894 | RXN66-304.c | NADPH + O2 + H+ + 4,4-dimethyl-14alpha-hydroxymethyl-5alpha-cholesta-8,24-dien-3beta-ol => 2 H2O + NADP + 4,4-dimethyl-14alpha-formyl-5alpha-cholesta-8,24-dien-3beta-ol | EC 1.14.13.70
8. rxn26896 | RXN66-305.c | NADPH + O2 + 4,4-dimethyl-14alpha-formyl-5alpha-cholesta-8,24-dien-3beta-ol => H2O + NADP + Formate + 4,4-Dimethyl-5alpha-cholesta-8,14,24-trien-3beta-ol | EC 1.14.13.70
9. rxn23431 | squalene synthase | H+ + 2 Farnesyldiphosphate + NADH-P-OR-NOP <=> 2 PPi + Supraene + NAD-P-OR-NOP | EC 2.5.1.21
10. rxn48558 | unnamed reaction | O2 + Supraene + Reduced flavin <=> H2O + Flavin | EC 1.14.14.17
11. rxn26888 | RXN66-27.c | NADP + Desmosterol <=> NADPH + H+ + 7-Dehydrodesmosterol | EC 1.3.1.21
12. rxn26899 | RXN66-310.c | O2 + H+ + 14-Demethyllanosterol + NADH-P-OR-NOP <=> H2O + 4alpha-hydroxymethyl-4beta-methyl-5alpha-cholesta-8,24-dien-3beta-ol + NAD-P-OR-NOP | EC 1.14.13.72
13. rxn26908 | RXN66-311.c | O2 + H+ + 4alpha-hydroxymethyl-4beta-methyl-5alpha-cholesta-8,24-dien-3beta-ol + NADH-P-OR-NOP <=> 2 H2O + 4alpha-formyl-4beta-methyl-5alpha-cholesta-8,24-dien-3beta-ol + NAD-P-OR-NOP | EC 1.14.13.72
14. rxn26917 | RXN66-312.c | O2 + 4alpha-formyl-4beta-methyl-5alpha-cholesta-8,24-dien-3beta-ol + NADH-P-OR-NOP <=> H2O + 4alpha-Methylzymosterol-4-carboxylate + NAD-P-OR-NOP | EC 1.14.13.72
15. rxn07325 | R07494 | NADP + 4alpha-Methylzymosterol-4-carboxylate <=> NADPH + CO2 + 3-Keto-4-methylzymosterol | EC 1.1.1.170
16. rxn14019 | 4alpha-methylzymosterol:NADP+ 3-oxidoreductase | NADPH + H+ + 3-Keto-4-methylzymosterol <=> NADP + 4-methylzymosterol | EC 1.1.1.270; dG'0 -2.2 +/- 0.4 kcal/mol (eQuilibrator)
17. rxn26932 | RXN66-315.c | O2 + H+ + 4-methylzymosterol + NADH-P-OR-NOP <=> H2O + 4alpha-hydroxymethyl-5alpha-cholesta-8,24-dien-3beta-ol + NAD-P-OR-NOP | EC 1.14.13.72
18. rxn26941 | RXN66-316.c | O2 + H+ + 4alpha-hydroxymethyl-5alpha-cholesta-8,24-dien-3beta-ol + NADH-P-OR-NOP <=> 2 H2O + 4alpha-formyl-5alpha-cholesta-8,24-dien-3beta-ol + NAD-P-OR-NOP | EC 1.14.13.72
19. rxn26950 | RXN66-317.c | O2 + 4alpha-formyl-5alpha-cholesta-8,24-dien-3beta-ol + NADH-P-OR-NOP <=> H2O + 4alpha-carboxy-5alpha-cholesta-8,24-dien-3beta-ol + NAD-P-OR-NOP | EC 1.14.13.72
20. rxn26959 | RXN66-318.c | 4alpha-carboxy-5alpha-cholesta-8,24-dien-3beta-ol + NAD-P-OR-NOP <=> CO2 + 5alpha-cholesta-8,24-dien-3-one + NADH-P-OR-NOP | EC 1.1.1.170
21. rxn26965 | RXN66-319.c | NADPH + H+ + 5alpha-cholesta-8,24-dien-3-one <=> NADP + Zymosterol | EC 1.1.1.270
22. rxn03281 | delta8,24-Cholestadien-3beta-ol delta7-delta8-isomerase | Zymosterol <=> 5alpha-Cholesta-7,24-dien-3beta-ol | EC 5.3.3.5; dG'0 1.6 +/- 0.0 kcal/mol (openTECR)
23. rxn22214 | RXN-11887.c | NADH + O2 + 5alpha-Cholesta-7,24-dien-3beta-ol + FERRICYTOCHROME-B5 <=> H2O + NAD + 7-Dehydrodesmosterol + FERROCYTOCHROME-B5 | EC 1.3.3.-
24. rxn42628 | unnamed reaction | O2 + 2 H+ + 5alpha-Cholesta-7,24-dien-3beta-ol + 2 FERROCYTOCHROME-B5 <=> 2 H2O + 7-Dehydrodesmosterol + 2 FERRICYTOCHROME-B5 | EC 1.14.19.20
25. rxn26900 | RXN66-310.c.metaexp.NADP_NADPH | NADPH + O2 + H+ + 14-Demethyllanosterol => H2O + NADP + 4alpha-hydroxymethyl-4beta-methyl-5alpha-cholesta-8,24-dien-3beta-ol | EC 1.14.13.72
26. rxn26909 | RXN66-311.c.metaexp.NADP_NADPH | NADPH + O2 + H+ + 4alpha-hydroxymethyl-4beta-methyl-5alpha-cholesta-8,24-dien-3beta-ol => 2 H2O + NADP + 4alpha-formyl-4beta-methyl-5alpha-cholesta-8,24-dien-3beta-ol | EC 1.14.13.72
27. rxn26918 | RXN66-312.c.metaexp.NADP_NADPH | NADPH + O2 + 4alpha-formyl-4beta-methyl-5alpha-cholesta-8,24-dien-3beta-ol => H2O + NADP + 4alpha-Methylzymosterol-4-carboxylate | EC 1.14.13.72
28. rxn26926 | RXN66-313.c | 4alpha-Methylzymosterol-4-carboxylate + NAD-P-OR-NOP <=> CO2 + 3-Keto-4-methylzymosterol + NADH-P-OR-NOP | EC 1.1.1.170
29. rxn26927 | RXN66-313.c.metaexp.NAD_NADH | NAD + 4alpha-Methylzymosterol-4-carboxylate <=> NADH + CO2 + 3-Keto-4-methylzymosterol | EC 1.1.1.170
30. rxn37182 | squalene synthase | NADH + H+ + 2 Farnesyldiphosphate => NAD + 2 PPi + Supraene | EC 2.5.1.21
31. rxn37505 | RXN66-310.c.metaexp.NAD_NADH | NADH + O2 + H+ + 14-Demethyllanosterol => H2O + NAD + 4alpha-hydroxymethyl-4beta-methyl-5alpha-cholesta-8,24-dien-3beta-ol | EC 1.14.13.72
32. rxn37510 | RXN66-311.c.metaexp.NAD_NADH | NADH + O2 + H+ + 4alpha-hydroxymethyl-4beta-methyl-5alpha-cholesta-8,24-dien-3beta-ol => 2 H2O + NAD + 4alpha-formyl-4beta-methyl-5alpha-cholesta-8,24-dien-3beta-ol | EC 1.14.13.72
33. rxn31038 | RXN66-312-(NAD) | NADH + O2 + 4alpha-formyl-4beta-methyl-5alpha-cholesta-8,24-dien-3beta-ol => H2O + NAD + 4alpha-Methylzymosterol-4-carboxylate | EC 1.14.13.72
34. rxn26933 | RXN66-315.c.metaexp.NADP_NADPH | NADPH + O2 + H+ + 4-methylzymosterol => H2O + NADP + 4alpha-hydroxymethyl-5alpha-cholesta-8,24-dien-3beta-ol | EC 1.14.13.72
35. rxn26942 | RXN66-316.c.metaexp.NADP_NADPH | NADPH + O2 + H+ + 4alpha-hydroxymethyl-5alpha-cholesta-8,24-dien-3beta-ol => 2 H2O + NADP + 4alpha-formyl-5alpha-cholesta-8,24-dien-3beta-ol | EC 1.14.13.72
36. rxn26951 | RXN66-317.c.metaexp.NADP_NADPH | NADPH + O2 + 4alpha-formyl-5alpha-cholesta-8,24-dien-3beta-ol => H2O + NADP + 4alpha-carboxy-5alpha-cholesta-8,24-dien-3beta-ol | EC 1.14.13.72
37. rxn26960 | RXN66-318.c.metaexp.NADP_NADPH | NADP + 4alpha-carboxy-5alpha-cholesta-8,24-dien-3beta-ol <=> NADPH + CO2 + 5alpha-cholesta-8,24-dien-3-one | EC 1.1.1.170
38. rxn26961 | RXN66-318.c.metaexp.NAD_NADH | NAD + 4alpha-carboxy-5alpha-cholesta-8,24-dien-3beta-ol <=> NADH + CO2 + 5alpha-cholesta-8,24-dien-3-one | EC 1.1.1.170
39. rxn31044 | RXN66-317-(NAD) | NADH + O2 + 4alpha-formyl-5alpha-cholesta-8,24-dien-3beta-ol => H2O + NAD + 4alpha-carboxy-5alpha-cholesta-8,24-dien-3beta-ol | EC 1.14.13.72
40. rxn37522 | RXN66-315.c.metaexp.NAD_NADH | NADH + O2 + H+ + 4-methylzymosterol => H2O + NAD + 4alpha-hydroxymethyl-5alpha-cholesta-8,24-dien-3beta-ol | EC 1.14.13.72
41. rxn37527 | RXN66-316.c.metaexp.NAD_NADH | NADH + O2 + H+ + 4alpha-hydroxymethyl-5alpha-cholesta-8,24-dien-3beta-ol => 2 H2O + NAD + 4alpha-formyl-5alpha-cholesta-8,24-dien-3beta-ol | EC 1.14.13.72
42. rxn44338 | 4alpha-formyl-5alpha-cholesta-8,24-dien-3beta-ol 4-hydroxylase | O2 + H+ + 4alpha-formyl-5alpha-cholesta-8,24-dien-3beta-ol + 2 FERROCYTOCHROME-B5 <=> H2O + 4alpha-carboxy-5alpha-cholesta-8,24-dien-3beta-ol + 2 FERRICYTOCHROME-B5
43. rxn41727 | 14-oxolanosterol deformylase | O2 + Reduced flavin + 4,4-dimethyl-14alpha-formyl-5alpha-cholesta-8,24-dien-3beta-ol <=> H2O + Formate + 2 H+ + 4,4-Dimethyl-5alpha-cholesta-8,14,24-trien-3beta-ol + Flavin
44. rxn43309 | 4alpha-formyl-4beta-methyl-5alpha-cholesta-8,24-dien-3beta-ol 4-hydroxylase | O2 + H+ + 4alpha-formyl-4beta-methyl-5alpha-cholesta-8,24-dien-3beta-ol + 2 FERROCYTOCHROME-B5 <=> H2O + 4alpha-Methylzymosterol-4-carboxylate + 2 FERRICYTOCHROME-B5
45. rxn44733 | 4alpha-hydroxymethyl-5alpha-cholesta-8,24-dien-3beta-ol dehydrogenase | O2 + 2 H+ + 4alpha-hydroxymethyl-5alpha-cholesta-8,24-dien-3beta-ol + 2 FERROCYTOCHROME-B5 <=> 2 H2O + 4alpha-formyl-5alpha-cholesta-8,24-dien-3beta-ol + 2 FERRICYTOCHROME-B5
46. rxn45166 | lanosterol 14-hydroxylase | O2 + Lanosterol + Reduced flavin <=> H2O + H+ + Flavin + 4,4-dimethyl-14alpha-hydroxymethyl-5alpha-cholesta-8,24-dien-3beta-ol
47. rxn47466 | 14-hydroxylanosterol 14-dehydrogenase | O2 + Reduced flavin + 4,4-dimethyl-14alpha-hydroxymethyl-5alpha-cholesta-8,24-dien-3beta-ol <=> 2 H2O + H+ + Flavin + 4,4-dimethyl-14alpha-formyl-5alpha-cholesta-8,24-dien-3beta-ol
48. rxn47112 | 4alpha-methyl-zymosterol 4-hydroxylase | O2 + 2 H+ + 4-methylzymosterol + 2 FERROCYTOCHROME-B5 <=> H2O + 4alpha-hydroxymethyl-5alpha-cholesta-8,24-dien-3beta-ol + 2 FERRICYTOCHROME-B5
49. rxn47322 | 4,4-dimethylzymosterol 4-hydroxylase | O2 + 2 H+ + 14-Demethyllanosterol + 2 FERROCYTOCHROME-B5 <=> H2O + 4alpha-hydroxymethyl-4beta-methyl-5alpha-cholesta-8,24-dien-3beta-ol + 2 FERRICYTOCHROME-B5
50. rxn47706 | 4alpha-hydroxymethyl-4beta-methyl-5alpha-cholesta-8,24-dien-3beta-ol dehydrogenase | O2 + 2 H+ + 4alpha-hydroxymethyl-4beta-methyl-5alpha-cholesta-8,24-dien-3beta-ol + 2 FERROCYTOCHROME-B5 <=> 2 H2O + 4alpha-formyl-4beta-methyl-5alpha-cholesta-8,24-dien-3beta-ol + 2 FERRICYTOCHROME-B5

Classes: Sterol Biosynthesis; Fatty Acid and Lipid Biosynthesis

Contained in: superpathway of cholesterol biosynthesis

Contains: epoxysqualene biosynthesis; lanosterol biosynthesis